Data on one enzyme class from the literature (BRENDA)
Reaction: acyl phosphate + D-hexose = a carboxylate + D-hexose phosphate

Reaction and mechanism:
- acyl phosphate + D-hexose = a carboxylate + D-hexose phosphate (rapid equilibrium random bi bi mechanism); Klebsiella aerogenes [Casazza 1977]

Natural substrates and products:
- acyl phosphate + D-hexose -> an acid + D-hexose phosphate; Klebsiella aerogenes [Kamel 1967]
- D-glucose + acetyl phosphate -> D-glucose 6-phosphate + acetate; Klebsiella aerogenes, Klebsiella aerogenes PRL-R3 [Anderson 1966, Kamel 1967, Casazza 1977]
- D-glucose + D-mannose 6-phosphate -> D-glucose 6-phosphate + D-mannose; Klebsiella aerogenes, Klebsiella aerogenes PRL-R3 [Anderson 1966, Kamel 1967]

Substrates and products:
- D-fructose + acetyl phosphate -> D-fructose 1-phosphate + D-fructose 6-phosphate + acetate; Klebsiella aerogenes [Kamel 1967]
- D-fructose + acetyl phosphate -> D-fructose 1-phosphate + D-fructose 6-phosphate + acetate (product: D-fructose 1-phosphate is the predominant product); Klebsiella aerogenes [Anderson 1966]
- D-glucose + carbamoyl phosphate -> D-glucose 6-phosphate + carbamate; Klebsiella aerogenes, Klebsiella aerogenes PRL-R3 [Anderson 1966, Kamel 1967]
- D-glucose + D-fructose 1-phosphate -> D-glucose 6-phosphate + D-fructose (15% of the activity with acetyl phosphate or carbamoyl phosphate); Klebsiella aerogenes [Anderson 1966, Kamel 1967]
- D-glucose + D-fructose 6-phosphate -> D-glucose 6-phosphate + D-fructose (25% of the activity with acetyl phosphate or carbamoyl phosphate); Klebsiella aerogenes [Anderson 1966, Kamel 1967]
- D-glucose + D-glucose 1-phosphate -> D-glucose 6-phosphate + D-glucose (5% of the activity with acetyl phosphate or carbamoyl phosphate); Klebsiella aerogenes [Anderson 1966, Kamel 1967]
- D-glucose + D-mannose 6-phosphate -> D-glucose 6-phosphate + D-mannose (71% of the activity with acetyl phosphate or carbamoyl phosphate); Klebsiella aerogenes, Klebsiella aerogenes PRL-R3 [Kamel 1967]
- D-glucose + D-mannose 6-phosphate <=> D-glucose 6-phosphate + D-mannose (71% of the activity with acetyl phosphate or carbamoyl phosphate); Klebsiella aerogenes, Klebsiella aerogenes PRL-R3 [Anderson 1966]
- D-glucose + D-ribose 5-phosphate -> D-glucose 6-phosphate + D-ribose (18% of the activity with acetyl phosphate or carbamoyl phosphate); Klebsiella aerogenes [Anderson 1966, Kamel 1967]
- D-glucose + D-sorbitol 6-phosphate -> D-glucose 6-phosphate + D-sorbitol (2.5% of the activity with acetyl phosphate or carbamoyl phosphate); Klebsiella aerogenes [Anderson 1966, Kamel 1967]
- D-mannitol + acetyl phosphate -> ?; Klebsiella aerogenes [Anderson 1966, Kamel 1967]
- D-mannose + acetyl phosphate -> D-mannose 6-phosphate + acetate; Klebsiella aerogenes [Anderson 1966, Kamel 1967]
- N-acetylglucosamine + acetyl phosphate -> ? (10% of the activity with glucose); Klebsiella aerogenes, Klebsiella aerogenes PRL-R3 [Casazza 1977]

Metals and ions:
- no stimulation by addition of various cations; Klebsiella aerogenes [Kamel 1967]

Inhibitors (-):
- not inhibitory: EDTA; Klebsiella aerogenes [Kamel 1967]
- D-mannose (inhibits phosphorylation of D-glucose, competitive to acetyl phosphate or D-mannose 6-phosphate); Klebsiella aerogenes [Anderson 1966]
- N-acetylglucosamine; Klebsiella aerogenes [Casazza 1977]
- phosphate; Klebsiella aerogenes [Casazza 1977]

KM:
- 0.16 mM for D-glucose (pH 7.5, 25°C); Klebsiella aerogenes [Anderson 1966, Kamel 1967]
- 0.4 mM for acetyl phosphate (carbamoyl phosphate, D-mannose 6-phosphate, pH 7.5, 25°C); Klebsiella aerogenes [Anderson 1966, Kamel 1967]
- 12 mM for D-mannose (pH 7.5, 25°C); Klebsiella aerogenes [Anderson 1966, Kamel 1967]
- 2 mM for D-ribose 5-phosphate (pH 7.5, 25°C); Klebsiella aerogenes [Anderson 1966, Kamel 1967]
- 67 mM for mannitol (pH 7.5, 25°C); Klebsiella aerogenes [Anderson 1966, Kamel 1967]

Specific activity:
- 1.3 µmol/min/mg (pH 7.5, 25°C); Klebsiella aerogenes [Anderson 1966, Kamel 1967]

Molecular weight:
- 150000 Da (gel filtration); Klebsiella aerogenes [Casazza 1977]

pH optimum:
- 9; Klebsiella aerogenes [Anderson 1966, Kamel 1967]

pH range:
- 7.5-9 (pH 7.5: 50% of maximum activity, pH 9: maximum activity); Klebsiella aerogenes [Anderson 1966, Kamel 1967]

Temperature optimum:
- 25 °C (assay at); Klebsiella aerogenes [Anderson 1966]
- 28 °C (assay at); Klebsiella aerogenes [Casazza 1977]

Stability:
- stable to repeated freezing and thawing; Klebsiella aerogenes [Anderson 1966, Kamel 1967]

Storage:
- -20°C, stable; Klebsiella aerogenes [Anderson 1966]

Enzyme: EC 2.7.1.61: acyl-phosphate-hexose phosphotransferase.
Class: Transferases > Transferring phosphorus-containing groups > Phosphotransferases with an alcohol group as acceptor
Synonyms: acyl phosphate-hexose phosphotransferase, acyl phosphate:hexose phosphotransferase, hexose phosphate:hexose phosphotransferase, phosphotransferase, acyl phosphate-hexose
Protein:
- PRL-R3; Klebsiella aerogenes, Klebsiella aerogenes PRL-R3 [Anderson 1966, Kamel 1967, Casazza 1977]

References:
[Anderson 1966] Anderson, R.L.; Kamel, M.Y. Acyl phosphate:hexose phosphotransferase (hexose phosphate:hexose phosphotransferase) (1966), Methods Enzymol., 9, 392-396.
[Kamel 1967] Kamel, M.Y.; Anderson, R.L. Acyl phosphate: hexose phosphotransferase. Purification and properties of the enzyme from Aerobacter aerogenes and evidence for its common identity with hexose phosphate: hexose phosphotransferase (1967), Arch. Biochem. Biophys., 120, 322-331.
[Casazza 1977] Casazza, J.P.; Fromm, H.J. Purification and initial rate kinetics of acyl-phosphate-hexose phosphotransferase from Aerobacter aerogenes (1977), Biochemistry, 16, 3091-3097.